fumiquinazoline A, fumiquinazoline C, fumiquinazoline D biosynthetic gene cluster from Aspergillus fumigatus Af293 (MIBiG BGC0000355)

Organism: Aspergillus fumigatus Af293 (NCBI taxon 330879)
Biosynthetic class: NRPS, Type I
Locus: CM000174.1, positions 3010494-3035305. Evidence linking the locus to the compound: Knock-out studies; Enzymatic assays; Heterologous expression
Annotation: completeness complete, quality questionable.

Compounds
- fumiquinazoline A: C24H23N5O4, 445.1750 Da; SMILES [H][C@]12N[C@@H](C)C(=O)N1C1=CC=CC=C1[C@@]2(O)C[C@@]1([H])N2C(=O)C3=C(C=CC=C3)N=C2[C@H](C)NC1=O; bioactivity: cytotoxic; database ids npatlas:NPA05162, pubchem:11247802
- fumiquinazoline C: C24H21N5O4, 443.1594 Da; SMILES [H][C@]12N[C@@H](C)C(=O)N1C1=CC=CC=C1[C@@]21C[C@@]2([H])N3C(=O)C4=C(C=CC=C4)N=C3[C@](C)(NC2=O)O1; bioactivity: cytotoxic; database ids npatlas:NPA06491, pubchem:10003515
- fumiquinazoline D: C24H21N5O4, 443.1594 Da; SMILES C[C@H]1C(=O)N2[C@@H]3N1[C@]4(C5=NC6=CC=CC=C6C(=O)N5[C@H](C[C@@]3(C7=CC=CC=C72)O)C(=O)N4)C; bioactivity: cytotoxic; database ids pubchem:9980845

Assembly line
Module 1 on fmqA, fmqC (NRPS type1): condensation (LCL) - adenylation selecting anthanillic acid, benzoic acid, 2-chlorobenzoic acid, 4-chlorobenzoic acid, 3-hydroxybenzoic acid, 3-aminobenzoic acid [Structure-based inference; ATP-PPi exchange assay]
Module 2 on fmqA (NRPS type1): condensation (LCL) - adenylation selecting tryptophan [Structure-based inference [PMID 20225828]] - epimerase
Module 3 on fmqA (NRPS type1): condensation (Heterocyclization) - adenylation selecting alanine [Structure-based inference [PMID 20225828]]

Genes, in cluster order
- fmqE (AFUA_6G12040, EAL89045.1): MFS transporter, putative. predicted role: transport
- fmqC (AFUA_6G12050, EAL89046.1): nonribosomal peptide synthetase. role: tailoring (shown by knock-out; activity assay); domain order AMP-binding - PCP - Condensation_DCL; EC 6.3.2.-
- fmqB (AFUA_6G12060, EAL89047.1): FAD-dependent monooxygenase. role: tailoring (shown by knock-out; activity assay); EC 1.14.13.-
- fmqD (AFUA_6G12070, EAL89048.1): FAD-dependent oxidoreductase. role: tailoring (shown by knock-out; activity assay); EC 1.5.3.-
- fmqA (AFUA_6G12080, EAL89049.1): nonribosomal peptide synthetase. role: scaffold biosynthesis (shown by knock-out; activity assay); domain order AMP-binding - PCP - Condensation_DCL - AMP-binding - PCP - Epimerization - Condensation_DCL - AMP-binding - PCP - Condensation_DCL; EC 6.3.2.-

References: PMID 21899262, PMID 20225828, PMID 20804163, PMID 22344643, PMID 22902615, PMID 23330675, PMID 24121553